A KEGG ortholog group

Pathways
  Nucleocytoplasmic transport (map03013)

Name of this ortholog: phosphorylated adapter RNA export protein
KEGG ortholog K14291
Symbol: PHAX

Genes in model organisms
  Homo sapiens (human): PHAX
  Mus musculus (house mouse): Phax
  Drosophila melanogaster (fruit fly): Phax
  Caenorhabditis elegans (nematode): Y71H2B.2
  Arabidopsis thaliana (thale cress): AT3G20430
  Rattus norvegicus (rat): Phax
  Danio rerio (zebrafish): phax
  Oryza sativa japonica (Japanese rice): 4324680

References
  Ohno M et al. PHAX, a mediator of U snRNA nuclear export whose activity is regulated by phosphorylation. Cell 101:187-98 (2000) doi:10.1016/S0092-8674(00)80829-6
